mitochondrial fatty acid beta-oxidation of saturated fatty acids

Organism: Homo sapiens
Source: Reactome R-HSA-77286; GO: fatty acid beta-oxidation (GO:0006635)

Parent pathway: Mitochondrial Fatty Acid Beta-Oxidation
Child pathways:
- Beta oxidation of palmitoyl-CoA to myristoyl-CoA (followed by: Beta oxidation of myristoyl-CoA to lauroyl-CoA)
- Beta oxidation of myristoyl-CoA to lauroyl-CoA (followed by: Beta oxidation of lauroyl-CoA to decanoyl-CoA-CoA)
- Beta oxidation of lauroyl-CoA to decanoyl-CoA-CoA (followed by: Beta oxidation of decanoyl-CoA to octanoyl-CoA-CoA)
- Beta oxidation of decanoyl-CoA to octanoyl-CoA-CoA (followed by: Beta oxidation of octanoyl-CoA to hexanoyl-CoA)
- Beta oxidation of octanoyl-CoA to hexanoyl-CoA (followed by: Beta oxidation of hexanoyl-CoA to butanoyl-CoA)
- Beta oxidation of hexanoyl-CoA to butanoyl-CoA (followed by: Beta oxidation of butanoyl-CoA to acetyl-CoA)
- Beta oxidation of butanoyl-CoA to acetyl-CoA

Once fatty acids have been imported into the mitochondrial matrix by the carnitine acyltransferases, the beta-oxidation spiral begins. Each turn of this spiral concludes with the repetitive removal of two carbon units from the fatty acyl chain. beta-oxidation of saturated fatty acids (fatty acids with even numbered carbon chains and no double bonds) involves four different enzymatic steps: oxidation, hydration, a second oxidation, and a concluding thiolysis step, resulting in the two-carbon acetyl-CoA and a newly CoA primed acyl-CoA for the next turn of the spiral.

Genes (sub-pathways included) (11): ACADL, ACADM, ACADS, ACADVL, ACSM3, ACSM6, ECHS1, HADH, HADHA, HADHB, MECR